Pathway figure: MINK1 and Hippo pathway regulation
Paper: Clinical Potential of Misshapen/NIKs-Related Kinase (MINK) 1—A Many-Sided Element of Cell Physiology and Pathology. Anna Kot, et al. Curr Issues Mol Biol. 2024 Dec;46(12). PMC11727420, F5
Candidate Homo sapiens genes, from OCR of the figure and alias matching: MINK1, LATS1, LATS2

Caption: MINK1 and Hippo pathway regulation. ECM—extracellular matrix; Rap2—Ras-related protein 2; MINK1—Misshapen-like kinase 1; LATS1/2—large tumor suppressor kinase 1/2; and YAP/TAZ—Yes-associated protein/WW domain-containing transcription regulator 1
